MNXR187807: wax-ester hydrolase

Reaction: Wax-Esters + H2O = a long-chain fatty acid + a long-chain fatty alcohol
Not balanced or not checked.
Compounds:
- Wax-Esters (MNXM722533; seedM:cpd28335), C26H50O2*2, charge 0, SMILES [*]CCCCCCCCCCCCCOC(=O)CCCCCCCCCCCC[*]
- H2O (WATER; mnx:WATER), H2O, charge 0, SMILES [H]O[H]
- a long-chain fatty acid (MNXM726854; metacycM:Long-Chain-Fatty-Acids), C13H24O2*, charge -1, SMILES [*]CCCCCCCCCCCCC(=O)[O-]
- a long-chain fatty alcohol (MNXM731259; metacycM:Long-chain-alcohols), C13H27O*, charge 0, SMILES [*]CCCCCCCCCCCCCO
EC numbers: 3.1.1.50 (wax-ester hydrolase)

The same reaction in each source database:
- ModelSEED rxn48090: H2O + Wax-Esters = H+ + Long-Chain-Fatty-Acids + Long-chain-alcohols
